Type: microRNA
Organism: Homo sapiens

Targets:
[this microRNA] destabilizes SOX6 by post transcriptional regulation. PMID 32946669

Regulator: hsa-mir-17-3p-1
Identifier: URS00004636A3_9606